Reaction: Anhydroglycinol (MNXM5501) = coumestrol (MNXM8452)
Not balanced or not checked.
Compounds:
- Anhydroglycinol (MNXM5501; chebi:2727), C15H10O4, charge 0, SMILES OC1=CC=C2C(=C1)OC1=C2COC2=C1C=CC(O)=C2
- coumestrol (MNXM8452; chebi:3908), C15H8O5, charge 0, SMILES O=C1OC2=C(C=CC(O)=C2)C2=C1C1=C(C=C(O)C=C1)O2

The same reaction in each source database:
- KEGG: Anhydroglycinol <=> Coumestrol
- MetaCyc: 3,9-dihydroxypterocarp-6a-en => coumestrol
- ModelSEED: Anhydroglycinol = Coumestrol

Names: R07726

Source identifiers: KEGG R07726, MetaCyc RXN-11643, ModelSEED rxn07540
MetaNetX MNXR111319
